A biochemical reaction

[Equation]
4-Hydroxybutanoic acid + NADP+ <=> Succinate semialdehyde + H+ + NADPH

[Compounds]
* NADPH (C00005, C21H30N7O17P3)
* NADP+ (C00006, C21H29N7O17P3)
* H+ (C00080, H)
* Succinate semialdehyde (C00232, C4H6O3)
* 4-Hydroxybutanoic acid (C00989, C4H8O3)

[Substrate-product pairs]
* NADPH / NADP+ (RC00001)
* Succinate semialdehyde / 4-Hydroxybutanoic acid (RC00087)

[Pathways]
* Butanoate metabolism (map00650)
* Other carbon fixation pathways (map00720)
* Metabolic pathways (map01100)
* Microbial metabolism in diverse environments (map01120)
* Carbon metabolism (map01200)

[Modules]
* Dicarboxylate-hydroxybutyrate cycle (M00374)
* Hydroxypropionate-hydroxybutylate cycle (M00375)

This reaction is 4-hydroxybutanoate:NADP+ oxidoreductase.
KEGG reaction R09281

[Enzymes]
* (EC 1.1.1.-)

[Orthologs]
* succinate semialdehyde reductase (NADPH) (K14465)
* glyoxylate/succinic semialdehyde reductase (GLYR, K18121): Arabidopsis GLYR2, GLYR1

[Cross-references]
* RHEA: 26384
